rxrab (ZFIN:ZDB-GENE-990415-243)
Organism: Danio rerio
Type: Gene Ontology causal activity model

Annotated activities:
- rxrab has nuclear receptor activity [direct assay: PMID 7565671]